Pathway: protein glycosylation
Organism: Candida albicans (strain SC5314 / ATCC MYA-2876) (Yeast)

Class: Protein modification

Member: Chitobiosyldiphosphodolichol beta-mannosyltransferase, gene ALG1 (CAALFM_C406000WA), UniProt Q59Q79, EC 2.4.1.142
  an N,N'-diacetylchitobiosyl-diphospho-di-trans,poly-cis-dolichol + GDP-alpha-D-mannose => a beta-D-Man-(1->4)-beta-D-GlcNAc-(1->4)-alpha-D-GlcNAc-diphospho-di-trans,poly-cis-dolichol + GDP + H(+) [RHEA:13865]
  Location: Endoplasmic reticulum membrane; Single-pass membrane protein
  Evidence for the pathway: by similarity
Member: GDP-Man:Man(3)GlcNAc(2)-PP-Dol alpha-1,2-mannosyltransferase, gene ALG11 (CAALFM_C602270CA), UniProt Q59S72, EC 2.4.1.131
  an alpha-D-Man-(1->3)-[alpha-D-Man-(1->6)]-beta-D-Man-(1->4)-beta-D-GlcNAc-(1->4)-alpha-D-GlcNAc-diphospho-di-trans,poly-cis-dolichol + 2 GDP-alpha-D-mannose => an alpha-D-Man-(1->2)-alpha-D-Man-(1->2)-alpha-D-Man-(1->3)-[alpha-D-Man-(1->6)]-beta-D-Man-(1->4)-beta-D-GlcNAc-(1->4)-alpha-D-GlcNAc-diphospho-di-trans,poly-cis-dolichol + 2 GDP + 2 H(+) [RHEA:29523]
  Location: Endoplasmic reticulum membrane; Single-pass membrane protein
  Function: GDP-Man:Man(3)GlcNAc(2)-PP-Dol alpha-1,2-mannosyltransferase that operates in the biosynthetic pathway of dolichol-linked oligosaccharides, the glycan precursors employed in protein asparagine (N)-glycosylation. The assembly of dolichol-linked oligosaccharides begins on the cytosolic side of the endoplasmic reticulum membrane and finishes in its lumen. The sequential addition of sugars to dolichol pyrophosphate produces dolichol-linked oligosaccharides containing fourteen sugars, including two GlcNAcs, nine mannoses and three glucoses. Once assembled, the oligosaccharide is transferred from the lipid to nascent proteins by oligosaccharyltransferases. Catalyzes, on the cytoplasmic face of the endoplasmic reticulum, the addition of the fourth and fifth mannose residues to the dolichol-linked oligosaccharide chain, to produce Man(5)GlcNAc(2)-PP-dolichol core oligosaccharide.
  Evidence for the pathway: by similarity
Member: Alpha-1,3/1,6-mannosyltransferase ALG2, gene ALG2 (CAALFM_C604030WA), UniProt Q59LF2, EC 2.4.1.132, 2.4.1.257
  a beta-D-Man-(1->4)-beta-D-GlcNAc-(1->4)-alpha-D-GlcNAc-diphospho-di-trans,poly-cis-dolichol + GDP-alpha-D-mannose => an alpha-D-Man-(1->3)-beta-D-Man-(1->4)-beta-D-GlcNAc-(1->4)-alpha-D-GlcNAc-diphospho-di-trans,poly-cis-dolichol + GDP + H(+) [RHEA:29515]
  an alpha-D-Man-(1->3)-beta-D-Man-(1->4)-beta-D-GlcNAc-(1->4)-alpha-D-GlcNAc-diphospho-di-trans,poly-cis-dolichol + GDP-alpha-D-mannose => an alpha-D-Man-(1->3)-[alpha-D-Man-(1->6)]-beta-D-Man-(1->4)-beta-D-GlcNAc-(1->4)-alpha-D-GlcNAc-diphospho-di-trans,poly-cis-dolichol + GDP + H(+) [RHEA:29519]
  Location: Endoplasmic reticulum membrane; Single-pass membrane protein
  Evidence for the pathway: by similarity
Member: Dolichyl pyrophosphate Glc1Man9GlcNAc2 alpha-1,3-glucosyltransferase, gene ALG8 (CAALFM_C301880WA), UniProt Q5AJD2, EC 2.4.1.265
  an alpha-D-Glc-(1->3)-alpha-D-Man-(1->2)-alpha-D-Man-(1->2)-alpha-D-Man-(1->3)-[alpha-D-Man-(1->2)-alpha-D-Man-(1->3)-[alpha-D-Man-(1->2)-alpha-D-Man-(1->6)]-alpha-D-Man-(1->6)]-beta-D-Man-(1->4)-beta-D-GlcNAc-(1->4)-alpha-D-GlcNAc-diphospho-di-trans,poly-cis-dolichol + a di-trans,poly-cis-dolichyl beta-D-glucosyl phosphate => an alpha-D-Glc-(1->3)-alpha-D-Glc-(1->3)-alpha-D-Man-(1->2)-alpha-D-Man-(1->2)-alpha-D-Man-(1->3)-[alpha-D-Man-(1->2)-alpha-D-Man-(1->3)-[alpha-D-Man-(1->2)-alpha-D-Man-(1->6)]-alpha-D-Man-(1->6)]-beta-D-Man-(1->4)-beta-D-GlcNAc-(1->4)-alpha-D-GlcNAc-diphospho-di-trans,poly-cis-dolichol + a di-trans,poly-cis-dolichyl phosphate + H(+) [RHEA:31307]
  Location: Endoplasmic reticulum membrane; Multi-pass membrane protein
  Function: Dolichyl pyrophosphate Glc1Man9GlcNAc2 alpha-1,3-glucosyltransferase that operates in the biosynthetic pathway of dolichol-linked oligosaccharides, the glycan precursors employed in protein asparagine (N)-glycosylation. The assembly of dolichol-linked oligosaccharides begins on the cytosolic side of the endoplasmic reticulum membrane and finishes in its lumen. The sequential addition of sugars to dolichol pyrophosphate produces dolichol-linked oligosaccharides containing fourteen sugars, including two GlcNAcs, nine mannoses and three glucoses. Once assembled, the oligosaccharide is transferred from the lipid to nascent proteins by oligosaccharyltransferases. In the lumen of the endoplasmic reticulum, adds the second glucose residue from dolichyl phosphate glucose (Dol-P-Glc) onto the lipid-linked oligosaccharide intermediate Glc(1)Man(9)GlcNAc(2)-PP-Dol to produce Glc(2)Man(9)GlcNAc(2)-PP-Dol.
  Evidence for the pathway: by similarity
Member: Dolichyl-diphosphooligosaccharide--protein glycosyltransferase subunit delta, gene CAALFM_C103600WA, UniProt Q5AHZ2
  Location: Endoplasmic reticulum membrane; Multi-pass membrane protein
  Function: Subunit of the oligosaccharyl transferase (OST) complex that catalyzes the initial transfer of a defined glycan (Glc(3)Man(9)GlcNAc(2) in eukaryotes) from the lipid carrier dolichol-pyrophosphate to an asparagine residue within an Asn-Xaa-Ser/Thr consensus motif in nascent polypeptide chains, the first step in protein N-glycosylation. N-glycosylation occurs cotranslationally and the complex associates with the Sec61 complex at the channel-forming translocon complex that mediates protein translocation across the endoplasmic reticulum (ER). All subunits are required for a maximal enzyme activity (By similarity). Plays a role in cell wall integrity and in engulfment by macrophages (PubMed:26087349).
  Evidence for the pathway: by similarity
Member: Dol-P-Glc:Glc(2)Man(9)GlcNAc(2)-PP-Dol alpha-1,2-glucosyltransferase, gene DIE2 (CAALFM_C305340WA), UniProt Q59YV2, EC 2.4.1.256
  an alpha-D-Glc-(1->3)-alpha-D-Glc-(1->3)-alpha-D-Man-(1->2)-alpha-D-Man-(1->2)-alpha-D-Man-(1->3)-[alpha-D-Man-(1->2)-alpha-D-Man-(1->3)-[alpha-D-Man-(1->2)-alpha-D-Man-(1->6)]-alpha-D-Man-(1->6)]-beta-D-Man-(1->4)-beta-D-GlcNAc-(1->4)-alpha-D-GlcNAc-diphospho-di-trans,poly-cis-dolichol + a di-trans,poly-cis-dolichyl beta-D-glucosyl phosphate => a alpha-D-Glc-(1->2)-alpha-D-Glc-(1->3)-alpha-D-Glc-(1->3)-alpha-D-Man-(1->2)-alpha-D-Man-(1->2)-alpha-D-Man-(1->3)-[alpha-D-Man-(1->2)-alpha-D-Man-(1->3)-[alpha-D-Man-(1->2)-alpha-D-Man-(1->6)]-alpha-D-Man-(1->6)]-beta-D-Man-(1->4)-beta-D-GlcNAc-(1->4)-alpha-D-GlcNAc-diphospho-di-trans,poly-cis-dolichol + a di-trans,poly-cis-dolichyl phosphate + H(+) [RHEA:29543]
  Location: Endoplasmic reticulum membrane; Multi-pass membrane protein
  Evidence for the pathway: by similarity
Member: Guanosine-diphosphatase, gene GDA1 (CAALFM_C306120CA), UniProt Q8TGH6, EC 3.6.1.42
  GDP + H2O = GMP + phosphate + H(+) [RHEA:22156] PMID:12455990
  Location: Golgi apparatus membrane; Single-pass type II membrane protein
Member: Alpha-1,3-mannosyltransferase MNN1, gene MNN1 (CAALFM_C502630CA), UniProt Q5AGA0, EC 2.4.1.-
  Location: Golgi apparatus membrane; Single-pass type II membrane protein
  Function: Mannosyltransferase that plays a role in the cell wall biosynthesis and controls its thickness.
  Evidence for the pathway: curator inference (PMID:23886038)
Member: Putative alpha-1,3-mannosyltransferase MNN12, gene MNN12 (CAALFM_C110300WA), UniProt Q5APQ8, EC 2.4.1.-
  Location: Golgi apparatus membrane; Single-pass type II membrane protein
  Function: Responsible for addition of the terminal mannose residues to the outer chain of core N-linked polysaccharides and to O-linked mannotriose. Implicated in late Golgi modifications (By similarity).
Member: Putative alpha-1,3-mannosyltransferase MNN13, gene MNN13 (CAALFM_C502570WA), UniProt Q5AGA9, EC 2.4.1.-
  Location: Golgi apparatus membrane; Single-pass type II membrane protein
  Function: Responsible for addition of the terminal mannose residues to the outer chain of core N-linked polysaccharides and to O-linked mannotriose. Implicated in late Golgi modifications (By similarity).
Member: Putative alpha-1,3-mannosyltransferase MNN14, gene MNN14 (CAALFM_C305610WA), UniProt Q59YS7, EC 2.4.1.-
  Location: Golgi apparatus membrane; Single-pass type II membrane protein
  Function: Responsible for addition of the terminal mannose residues to the outer chain of core N-linked polysaccharides and to O-linked mannotriose. Implicated in late Golgi modifications (By similarity). Involved in virulence.
Member: Alpha-1,3-mannosyltransferase MNN15, gene MNN15 (CAALFM_C104900WA), UniProt Q59VL7, EC 2.4.1.-
  Location: Golgi apparatus membrane; Single-pass type II membrane protein
  Function: Mannosyltransferase that plays a role in the cell wall biosynthesis and controls its thickness.
  Evidence for the pathway: curator inference (PMID:23886038)
Member: Alpha-1,2-mannosyltransferase MNN2, gene MNN2 (CAALFM_C110720CA), UniProt Q59WF4, EC 2.4.1.-
  Cofactors: Mn(2+)
  Regulation: Enzyme activity is regulated by iron.
  Location: Golgi apparatus membrane; Single-pass type II membrane protein
  Function: Alpha-1,2-mannosyltransferase required for cell wall integrity. Responsible for addition of the first alpha-1,2-linked mannose to form the branches on the mannan backbone of oligosaccharides. Addition of alpha-1,2-mannose is required for stabilization of the alpha-1,6-mannose backbone and hence regulates mannan fibril length; and is important for both immune recognition and virulence. Promotes iron uptake and usage along the endocytosis pathway under iron-limiting conditions.
Member: Alpha-1,2-mannosyltransferase MNN21, gene MNN21 (CAALFM_CR05300CA), UniProt Q59KJ7, EC 2.4.1.-
  Location: Golgi apparatus membrane; Single-pass type II membrane protein
  Function: Alpha-1,2-mannosyltransferase required for cell wall integrity. Responsible for addition of the first alpha-1,2-linked mannose to form the branches on the mannan backbone of oligosaccharides. Addition of alpha-1,2-mannose is required for stabilization of the alpha-1,6-mannose backbone and hence regulates mannan fibril length; and is important for both immune recognition and virulence.
Member: Alpha-1,2-mannosyltransferase MNN22, gene MNN22 (CAALFM_C404770CA), UniProt Q5A687, EC 2.4.1.-
  Location: Golgi apparatus membrane; Single-pass type II membrane protein
  Function: Alpha-1,2-mannosyltransferase required for cell wall integrity. Responsible for addition of the first alpha-1,2-linked mannose to form the branches on the mannan backbone of oligosaccharides. Addition of alpha-1,2-mannose is required for stabilization of the alpha-1,6-mannose backbone and hence regulates mannan fibril length; and is important for both immune recognition and virulence.
Member: Alpha-1,2-mannosyltransferase MNN23, gene MNN23 (CAALFM_C110070CA), UniProt Q5AP90, EC 2.4.1.-
  Location: Golgi apparatus membrane; Single-pass type II membrane protein
  Function: Alpha-1,2-mannosyltransferase required for cell wall integrity. Responsible for addition of the first alpha-1,2-linked mannose to form the branches on the mannan backbone of oligosaccharides. Addition of alpha-1,2-mannose is required for stabilization of the alpha-1,6-mannose backbone and hence regulates mannan fibril length; and is important for both immune recognition and virulence.
Member: Alpha-1,2-mannosyltransferase MNN24, gene MNN24 (CAALFM_C201300CA), UniProt Q5AD72, EC 2.4.1.-
  Location: Golgi apparatus membrane; Single-pass type II membrane protein
  Function: Alpha-1,2-mannosyltransferase required for cell wall integrity. Responsible for addition of the first alpha-1,2-linked mannose to form the branches on the mannan backbone of oligosaccharides. Addition of alpha-1,2-mannose is required for stabilization of the alpha-1,6-mannose backbone and hence regulates mannan fibril length; and is important for both immune recognition and virulence.
Member: Alpha-1,2-mannosyltransferase MNN26, gene MNN26 (CAALFM_C703600WA), UniProt Q59R28, EC 2.4.1.-
  Location: Golgi apparatus membrane; Single-pass type II membrane protein
  Function: Alpha-1,2-mannosyltransferase required for cell wall integrity. Responsible for addition of the first alpha-1,2-linked mannose to form the branches on the mannan backbone of oligosaccharides. Addition of alpha-1,2-mannose is required for stabilization of the alpha-1,6-mannose backbone and hence regulates mannan fibril length; and is important for both immune recognition and virulence.
Member: Mannan polymerase complex subunit MNN9, gene MNN9 (CAALFM_C306020WA), UniProt P53697
  Location: Golgi apparatus membrane; Single-pass type II membrane protein
  Function: Required for the addition of the long alpha 1,6-mannose backbone of N-linked glycans on cell wall and periplasmic proteins.
Member: Glycolipid 2-alpha-mannosyltransferase 1, gene MNT1 (CAALFM_C301810CA), UniProt Q00310, EC 2.4.1.-
  Location: Golgi apparatus membrane; Single-pass type II membrane protein
  Function: Involved in O-glycosylation of cell wall and secreted proteins. Transfers an alpha-D-mannosyl residue from GDP-mannose into lipid-linked oligosaccharide, forming an alpha-(1->2)-D-mannosyl-D-mannose linkage. Mainly responsible for the addition of the second mannose residue in an O-linked mannose pentamer. Can also substitute for MNT2 by adding the third mannose residue. Important for adherence to host surfaces and for virulence.
Member: Putative alpha-1,3-mannosyltransferase MNT4, gene MNT4 (CAALFM_CR04800WA), UniProt Q59MZ9, EC 2.4.1.-
  Location: Golgi apparatus membrane; Single-pass type II membrane protein
  Function: Responsible for addition of the terminal mannose residues to the outer chain of core N-linked polysaccharides and to O-linked mannotriose. Implicated in late Golgi modifications (By similarity).
Member: Dolichyl-phosphate-mannose--protein mannosyltransferase 1, gene PMT1 (CAALFM_C702890CA), UniProt O74189, EC 2.4.1.109
  a di-trans,poly-cis-dolichyl beta-D-mannosyl phosphate + L-seryl-[protein] = 3-O-(alpha-D-mannosyl)-L-seryl-[protein] + a di-trans,poly-cis-dolichyl phosphate + H(+) [RHEA:17377] PMID:15659169
  a di-trans,poly-cis-dolichyl beta-D-mannosyl phosphate + L-threonyl-[protein] = 3-O-(alpha-D-mannosyl)-L-threonyl-[protein] + a di-trans,poly-cis-dolichyl phosphate + H(+) [RHEA:53396] PMID:15659169
  Location: Endoplasmic reticulum membrane; Multi-pass membrane protein
  Function: Protein mannosyltransferase (PMT) involved in hyphal growth and drug sensitivity. Transfers mannose from Dol-P-mannose to Ser or Thr residues on proteins. PMT1, PMT2 and PMT4 account for most of the protein-O-glycosylation activity, while PMT5 and PMT6 may specifically modulate a much narrower spectrum of target proteins. Accounts for the O-glycosylation of the cell wall proteins KRE9, PIR2, RHD3, and ALS1, as well as the SEC20 t-SNARE component. O-glycosylation of SEC20 is essential for its stability. Required for filamentation and early phases of biofilm formation.
  Evidence for the pathway: curator inference
Member: Dolichyl-phosphate-mannose--protein mannosyltransferase 2, gene PMT2 (CAALFM_C306890WA), UniProt Q5ADM9, EC 2.4.1.109
  a di-trans,poly-cis-dolichyl beta-D-mannosyl phosphate + L-seryl-[protein] = 3-O-(alpha-D-mannosyl)-L-seryl-[protein] + a di-trans,poly-cis-dolichyl phosphate + H(+) [RHEA:17377] PMID:15659169
  a di-trans,poly-cis-dolichyl beta-D-mannosyl phosphate + L-threonyl-[protein] = 3-O-(alpha-D-mannosyl)-L-threonyl-[protein] + a di-trans,poly-cis-dolichyl phosphate + H(+) [RHEA:53396] PMID:15659169
  Location: Endoplasmic reticulum membrane; Multi-pass membrane protein
  Function: Protein mannosyltransferase (PMT) involved in hyphal growth and drug sensitivity. Transfers mannose from Dol-P-mannose to Ser or Thr residues on proteins. PMT1, PMT2 and PMT4 account for most of the protein-O-glycosylation activity, while PMT5 and PMT6 may specifically modulate a much narrower spectrum of target proteins. Essential protein that plays an important role in virulence.
  Evidence for the pathway: curator inference
Member: Dolichyl-phosphate-mannose--protein mannosyltransferase 4, gene PMT4 (CAALFM_C206100WA), UniProt Q59X23, EC 2.4.1.109
  a di-trans,poly-cis-dolichyl beta-D-mannosyl phosphate + L-seryl-[protein] = 3-O-(alpha-D-mannosyl)-L-seryl-[protein] + a di-trans,poly-cis-dolichyl phosphate + H(+) [RHEA:17377] PMID:15659169
  a di-trans,poly-cis-dolichyl beta-D-mannosyl phosphate + L-threonyl-[protein] = 3-O-(alpha-D-mannosyl)-L-threonyl-[protein] + a di-trans,poly-cis-dolichyl phosphate + H(+) [RHEA:53396] PMID:15659169
  Location: Endoplasmic reticulum membrane; Multi-pass membrane protein
  Evidence for the pathway: curator inference
Member: Dolichyl-phosphate-mannose--protein mannosyltransferase 5, gene PMT5 (CAALFM_CR09770CA), UniProt Q5ACU3, EC 2.4.1.109
  a di-trans,poly-cis-dolichyl beta-D-mannosyl phosphate + L-seryl-[protein] = 3-O-(alpha-D-mannosyl)-L-seryl-[protein] + a di-trans,poly-cis-dolichyl phosphate + H(+) [RHEA:17377] PMID:15659169
  a di-trans,poly-cis-dolichyl beta-D-mannosyl phosphate + L-threonyl-[protein] = 3-O-(alpha-D-mannosyl)-L-threonyl-[protein] + a di-trans,poly-cis-dolichyl phosphate + H(+) [RHEA:53396] PMID:15659169
  Location: Endoplasmic reticulum membrane; Multi-pass membrane protein
  Evidence for the pathway: curator inference
Member: Dolichyl-phosphate-mannose--protein mannosyltransferase 6, gene PMT6 (CAALFM_C404780WA), UniProt Q5A688, EC 2.4.1.109
  a di-trans,poly-cis-dolichyl beta-D-mannosyl phosphate + L-seryl-[protein] = 3-O-(alpha-D-mannosyl)-L-seryl-[protein] + a di-trans,poly-cis-dolichyl phosphate + H(+) [RHEA:17377]
  a di-trans,poly-cis-dolichyl beta-D-mannosyl phosphate + L-threonyl-[protein] = 3-O-(alpha-D-mannosyl)-L-threonyl-[protein] + a di-trans,poly-cis-dolichyl phosphate + H(+) [RHEA:53396]
  Location: Endoplasmic reticulum membrane; Multi-pass membrane protein
  Evidence for the pathway: curator inference
Member: Man(5)GlcNAc(2)-PP-dolichol translocation protein RFT1, gene RFT1 (CAALFM_CR04280CA), UniProt Q5A6N8
  Location: Endoplasmic reticulum membrane; Multi-pass membrane protein
  Function: Intramembrane glycolipid transporter that operates in the biosynthetic pathway of dolichol-linked oligosaccharides, the glycan precursors employed in protein asparagine (N)-glycosylation. The sequential addition of sugars to dolichol pyrophosphate produces dolichol-linked oligosaccharides containing fourteen sugars, including two GlcNAcs, nine mannoses and three glucoses. Once assembled, the oligosaccharide is transferred from the lipid to nascent proteins by oligosaccharyltransferases. The assembly of dolichol-linked oligosaccharides begins on the cytosolic side of the endoplasmic reticulum membrane and finishes in its lumen. RFT1 could mediate the translocation of the cytosolically oriented intermediate DolPP-GlcNAc2Man5, produced by ALG11, into the ER lumen where dolichol-linked oligosaccharides assembly continues. However, the intramembrane lipid transporter activity could not be confirmed in vitro.
  Evidence for the pathway: by similarity
